Yamada2003_JAK_STAT_pathway (BioModels BIOMD0000000093)

Organism: Mus musculus
Publication: PMID 12527385
Annotated as: KEGG mmu04630, GO:0007259

NCBS Curation Comments This model shows the control mechanism of Jak-Stat pathway, here SOCS1 (Suppressor of cytokine signaling-I) was identified as the negative regulator of Jak and STAT signal transduction pathway. Note: There are a few ambiguities in the paper like initial concentration of IFN and some reactions were missing in the paper that were employed for obtaining the results. The graphs are almost similar to the graphs as shown in the paper but still some ambiguities regarding the concentration are there. Thanks to Dr Satoshi Yamada for clarifying some of those ambiguities and providing the values used in simulations.
Biomodels Curation Comments The model reproduces Fig 2 (A,C,E,G,I,K,M) of the paper. The set of equations present in the paper are inadequate to reproduce the figures mentioned . The model appears to have been fine tuned after correspondence between the curators at NCBS and the authors. There is however a slight discrepancy between the simulation results and the plots in the paper. The model was tested on MathSBML.

Compartments: cytoplasm (size 1) GO:0005737; nucleus (size 1) GO:0005634

Species
- Receptor [cytoplasm]: symbol R; initial 10; UniProt O88507 Cntfr
- JAK [cytoplasm]: initial 10; UniProt P52332 Jak1; InterPro IPR009127
- Receptor JAK complex [cytoplasm]: symbol RJ; initial 0; UniProt P52332 Jak1; UniProt O88507 Cntfr
- Interferon-Receptor-JAK complex [cytoplasm]: symbol IFNRJ; initial 0; UniProt P52332 Jak1; UniProt O88507 Cntfr; UniProt P01572 Ifna1
- IFNRJ dimer [cytoplasm]: symbol IFNRJ2; initial 0; UniProt P52332 Jak1; UniProt O88507 Cntfr; UniProt P01572 Ifna1
- Activated IFNRJ complex [cytoplasm]: symbol IFNRJ2_star; initial 0; UniProt P52332 Jak1; UniProt O88507 Cntfr; UniProt P01572 Ifna1
- STAT1c [cytoplasm]: initial 1000; UniProt P42225 Stat1; InterPro IPR001217
- IFNRJ2_star_STAT1c [cytoplasm]: initial 0; UniProt P42225 Stat1; UniProt P52332 Jak1; UniProt O88507 Cntfr; UniProt P01572 Ifna1
- STAT1c_star [cytoplasm]: initial 0; UniProt P42225 Stat1
- IFNRJ2_star_STAT1c_star [cytoplasm]: initial 0; UniProt P42225 Stat1; UniProt P52332 Jak1; UniProt O88507 Cntfr; UniProt P01572 Ifna1
- STAT1c_star_STAT1c_star [cytoplasm]: initial 0; UniProt P42225 Stat1
- SHP2 [cytoplasm]: initial 100; UniProt P35235 Ptpn11; InterPro IPR000980
- IFNRJ2_star_SHP2 [cytoplasm]: initial 0; UniProt P35235 Ptpn11; UniProt P52332 Jak1; UniProt O88507 Cntfr; UniProt P01572 Ifna1
- PPX [cytoplasm]: initial 50
- STAT1c_star_PPX [cytoplasm]: initial 0; UniProt P42225 Stat1
- STAT1c_STAT1c_star [cytoplasm]: initial 0; UniProt P42225 Stat1
- STAT1n_star_STAT1n_star [nucleus]: initial 0; UniProt P42225 Stat1
- STAT1n_star [nucleus]: initial 0; UniProt P42225 Stat1
- PPN [nucleus]: initial 60
- STAT1n_star_PPN [nucleus]: initial 0; UniProt P42225 Stat1
- STAT1n [nucleus]: initial 0; UniProt P42225 Stat1
- STAT1n_STAT1n_star [nucleus]: initial 0; UniProt P42225 Stat1
- mRNAn [nucleus]: initial 0; CHEBI:33699; KEGG C00046
- mRNAc [cytoplasm]: initial 0; CHEBI:33699; KEGG C00046
- SOCS1 [cytoplasm]: initial 0; UniProt O35716 Socs1; InterPro IPR001496
- IFNRJ2_star_SOCS1 [cytoplasm]: initial 0; UniProt O35716 Socs1; UniProt P52332 Jak1; UniProt O88507 Cntfr; UniProt P01572 Ifna1
- IFNRJ2_star_SHP2_SOCS1_STAT1c [cytoplasm]: initial 0; UniProt P42225 Stat1; UniProt O35716 Socs1; UniProt P35235 Ptpn11; UniProt P52332 Jak1; UniProt O88507 Cntfr; UniProt P01572 Ifna1
- STAT1c_star_STAT1c_star_PPX [cytoplasm]: initial 0; UniProt P42225 Stat1
- STAT1n_star_STAT1n_star_PPN [nucleus]: initial 0; UniProt P42225 Stat1
- IFNRJ2_star_SOCS1_STAT1c [cytoplasm]: initial 0; UniProt P42225 Stat1; UniProt O35716 Socs1; UniProt P52332 Jak1; UniProt O88507 Cntfr; UniProt P01572 Ifna1
- IFN [cytoplasm]: initial 10; fixed; UniProt P01572 Ifna1
- IFNRJ2_star_SHP2_STAT1c [cytoplasm]: initial 0; UniProt P42225 Stat1; UniProt P35235 Ptpn11; UniProt P52332 Jak1; UniProt O88507 Cntfr; UniProt P01572 Ifna1
- IFNRJ2_star_SHP2_SOCS1 [cytoplasm]: initial 0; UniProt O35716 Socs1; UniProt P35235 Ptpn11; UniProt P52332 Jak1; UniProt O88507 Cntfr; UniProt P01572 Ifna1
- IFNR [cytoplasm]: initial 0; UniProt O88507 Cntfr; UniProt P01572 Ifna1

Reactions
1. Receptor-JAK Binding: JAK [cytoplasm] + Receptor [cytoplasm] => Receptor JAK complex [cytoplasm]
   rate = cytoplasm * (kf * R * JAK - kb * RJ)
   with kf = 0.1 nM inv sec inv, kb = 0.05 sec inv
   GO:0005133, GO:0005515
2. Interferon-Receptor Binding: Receptor JAK complex [cytoplasm] + IFN [cytoplasm] => Interferon-Receptor-JAK complex [cytoplasm]
   rate = cytoplasm * (kf * IFN * RJ - kb * IFNRJ)
   with kf = 0.02 nM inv sec inv, kb = 0.02 sec inv
   GO:0004906, GO:0019964
3. IFN-Receptor complex dimerization: 2 Interferon-Receptor-JAK complex [cytoplasm] => IFNRJ dimer [cytoplasm]
   rate = cytoplasm * (kf * IFNRJ * IFNRJ - kb * IFNRJ2)
   with kf = 0.04 nM inv sec inv, kb = 0.2 sec inv
   GO:0007171
4. INF-Receptor complex activation: IFNRJ dimer [cytoplasm] => Activated IFNRJ complex [cytoplasm]
   rate = cytoplasm * kf * IFNRJ2
   with kf = 0.005 sec inv
   EC 2.7.10.2, KEGG R02584, GO:0004713
5. Activated INFRJ2-STAT1c binding: Activated IFNRJ complex [cytoplasm] + STAT1c [cytoplasm] => IFNRJ2_star_STAT1c [cytoplasm]
   rate = cytoplasm * (kf * STAT1c * IFNRJ2_star - kb * IFNRJ2_star_STAT1c)
   with kf = 0.008 nM inv sec inv, kb = 0.8 sec inv
   GO:0005515
6. STAT1c activation: IFNRJ2_star_STAT1c [cytoplasm] => STAT1c_star [cytoplasm] + Activated IFNRJ complex [cytoplasm]
   rate = cytoplasm * kf * IFNRJ2_star_STAT1c
   with kf = 0.4 sec inv
   EC 2.7.10.2, GO:0007260
7. Activated IFNRJ2-STAT1c binding: STAT1c_star [cytoplasm] + Activated IFNRJ complex [cytoplasm] => IFNRJ2_star_STAT1c_star [cytoplasm]
   rate = cytoplasm * (kf * IFNRJ2_star * STAT1c_star - kb * IFNRJ2_star_STAT1c_star)
   with kf = 0.005 nM inv sec inv, kb = 0.5 sec inv
   GO:0005515
8. Activated STAT1c dimerization: 2 STAT1c_star [cytoplasm] => STAT1c_star_STAT1c_star [cytoplasm]
   rate = cytoplasm * (kf * STAT1c_star * STAT1c_star - kb * STAT1c_star_STAT1c_star)
   with kf = 0.02 nM inv sec inv, kb = 0.1 sec inv
   GO:0007261
9. SHP2 binding: SHP2 [cytoplasm] + Activated IFNRJ complex [cytoplasm] => IFNRJ2_star_SHP2 [cytoplasm]
   rate = cytoplasm * (kf * IFNRJ2_star * SHP2 - kb * IFNRJ2_star_SHP2)
   with kf = 0.001 nM inv sec inv, kb = 0.2 sec inv
   GO:0019902, GO:0005515
10. IFNJR2 dephosphorylation: IFNRJ2_star_SHP2 [cytoplasm] => SHP2 [cytoplasm] + IFNRJ dimer [cytoplasm]
   rate = cytoplasm * kf * IFNRJ2_star_SHP2
   with kf = 0.003 sec inv
   EC 3.1.3.48, KEGG R02585, GO:0005001
11. Phosphorylated STAT1c-PPX binding: STAT1c_star [cytoplasm] + PPX [cytoplasm] => STAT1c_star_PPX [cytoplasm]
   rate = cytoplasm * (kf * PPX * STAT1c_star - kb * STAT1c_star_PPX)
   with kf = 0.001 nM inv sec inv, kb = 0.2 sec inv
   GO:0019902, GO:0005515
12. STAT1c dephosphorylation: STAT1c_star_PPX [cytoplasm] => STAT1c [cytoplasm] + PPX [cytoplasm]
   rate = cytoplasm * kf * STAT1c_star_PPX
   with kf = 0.003 sec inv
   GO:0042512
13. PPX binding: STAT1c_star_STAT1c_star [cytoplasm] + PPX [cytoplasm] => STAT1c_star_STAT1c_star_PPX [cytoplasm]
   rate = cytoplasm * (kf * PPX * STAT1c_star_STAT1c_star - kb * STAT1c_star_STAT1c_star_PPX)
   with kf = 0.001 nM inv sec inv, kb = 0.2 sec inv
   GO:0019902
14. STAT1c dimer dephosphorylation: STAT1c_star_STAT1c_star_PPX [cytoplasm] => STAT1c_STAT1c_star [cytoplasm] + PPX [cytoplasm]
   rate = cytoplasm * kf * STAT1c_star_STAT1c_star_PPX
   with kf = 0.003 sec inv
   GO:0042512
15. STAT1c-phosphorylated STAT1c binding: STAT1c_star [cytoplasm] + STAT1c [cytoplasm] => STAT1c_STAT1c_star [cytoplasm]
   rate = cytoplasm * (kf * STAT1c * STAT1c_star - kb * STAT1c_STAT1c_star)
   with kf = 2e-07 nM inv sec inv, kb = 0.2 sec inv
   GO:0005515
16. STAT1c-nuclear transport: STAT1c_star_STAT1c_star [cytoplasm] => STAT1n_star_STAT1n_star [nucleus]
   rate = cytoplasm * kf * STAT1c_star_STAT1c_star
   with kf = 0.005 sec inv
   GO:0007262
17. Phosphorylated STAT1n dimerization: 2 STAT1n_star [nucleus] => STAT1n_star_STAT1n_star [nucleus]
   rate = nucleus * (kf * STAT1n_star * STAT1n_star - kb * STAT1n_star_STAT1n_star)
   with kf = 0.02 nM inv sec inv, kb = 0.1 sec inv
   GO:0007261
18. PPN binding: STAT1n_star [nucleus] + PPN [nucleus] => STAT1n_star_PPN [nucleus]
   rate = nucleus * (kf * PPN * STAT1n_star - kb * STAT1n_star_PPN)
   with kf = 0.001 nM inv sec inv, kb = 0.2 sec inv
   GO:0019902
19. STAT1n dephosphorylation: STAT1n_star_PPN [nucleus] => STAT1n [nucleus] + PPN [nucleus]
   rate = nucleus * kf * STAT1n_star_PPN
   with kf = 0.005 sec inv
   GO:0042512
20. PPN binding: STAT1n_star_STAT1n_star [nucleus] + PPN [nucleus] => STAT1n_star_STAT1n_star_PPN [nucleus]
   rate = nucleus * (kf * PPN * STAT1n_star_STAT1n_star - kb * STAT1n_star_STAT1n_star_PPN)
   with kf = 0.001 nM inv sec inv, kb = 0.2 sec inv
   GO:0019902
21. STAT1n dephosphorylation: STAT1n_star_STAT1n_star_PPN [nucleus] => STAT1n_STAT1n_star [nucleus] + PPN [nucleus]
   rate = nucleus * kf * STAT1n_star_STAT1n_star_PPN
   with kf = 0.005 sec inv
   GO:0042512
22. STAT1n-phosphorylated STAT1n dimerization: STAT1n_star [nucleus] + STAT1n [nucleus] => STAT1n_STAT1n_star [nucleus]
   rate = nucleus * (kf * STAT1n * STAT1n_star - kb * STAT1n_STAT1n_star)
   with kf = 2e-07 nM inv sec inv, kb = 0.2 sec inv
   GO:0007261
23. STAT1n transport to cytoplasm: STAT1n [nucleus] => STAT1c [cytoplasm]
   rate = nucleus * kf * STAT1n
   with kf = 0.05 sec inv
   GO:0065002
24. Transcription: (nothing) => mRNAn [nucleus]
   modifier: STAT1n_star_STAT1n_star [nucleus] (raises the rate)
   rate = nucleus * ka * STAT1n_star_STAT1n_star / (kb + STAT1n_star_STAT1n_star)
   with ka = 0.01 10^-9 mole litre^-1 second^-1, kb = 400 nM
   GO:0006351
25. mRNA transport to cytoplasm: mRNAn [nucleus] => mRNAc [cytoplasm]
   rate = nucleus * kf * mRNAn
   with kf = 0.001 sec inv
   GO:0006406
26. SOCS1 synthesis: (nothing) => SOCS1 [cytoplasm]
   modifier: mRNAc [cytoplasm] (raises the rate)
   rate = cytoplasm * kf * mRNAc
   with kf = 0.01 sec inv
   GO:0006412
27. mRNAc degradation: mRNAc [cytoplasm] => (nothing)
   rate = cytoplasm * kf * mRNAc
   with kf = 0.0005 sec inv
   GO:0006402
28. SOCS1 degradation: SOCS1 [cytoplasm] => (nothing)
   rate = cytoplasm * kf * SOCS1
   with kf = 0.0005 sec inv
   GO:0044257
29. phosphorylated IFNRJ2-SOCS1 binding: Activated IFNRJ complex [cytoplasm] + SOCS1 [cytoplasm] => IFNRJ2_star_SOCS1 [cytoplasm]
   rate = cytoplasm * (kf * SOCS1 * IFNRJ2_star - kb * IFNRJ2_star_SOCS1)
   with kf = 0.02 nM inv sec inv, kb = 0.1 sec inv
   GO:0005515
30. STAT1c binding: IFNRJ2_star_SOCS1 [cytoplasm] + STAT1c [cytoplasm] => IFNRJ2_star_SOCS1_STAT1c [cytoplasm]
   rate = cytoplasm * (kf * STAT1c * IFNRJ2_star_SOCS1 - kb * IFNRJ2_star_SOCS1_STAT1c)
   with kf = 0.008 nM inv sec inv, kb = 0.8 sec inv
   GO:0005515
31. SHP2 binding: IFNRJ2_star_SOCS1_STAT1c [cytoplasm] + SHP2 [cytoplasm] => IFNRJ2_star_SHP2_SOCS1_STAT1c [cytoplasm]
   rate = cytoplasm * (kf * SHP2 * IFNRJ2_star_SOCS1_STAT1c - kb * IFNRJ2_star_SHP2_SOCS1_STAT1c)
   with kf = 0.001 nM inv sec inv, kb = 0.2 sec inv
   GO:0005515, GO:0019902
32. IFNRJ2 dephosphorylation: IFNRJ2_star_SHP2_SOCS1_STAT1c [cytoplasm] => IFNRJ dimer [cytoplasm] + SOCS1 [cytoplasm] + STAT1c [cytoplasm] + SHP2 [cytoplasm]
   rate = cytoplasm * kf * IFNRJ2_star_SHP2_SOCS1_STAT1c
   with kf = 0.003 sec inv
   GO:0005001
33. SOCS1 unbinding: IFNRJ2_star_SHP2_SOCS1_STAT1c [cytoplasm] => IFNRJ2_star_SHP2_STAT1c [cytoplasm]
   rate = cytoplasm * kf * IFNRJ2_star_SHP2_SOCS1_STAT1c
   with kf = 0.0005 sec inv
34. SHP2 binding: IFNRJ2_star_SOCS1 [cytoplasm] + SHP2 [cytoplasm] => IFNRJ2_star_SHP2_SOCS1 [cytoplasm]
   rate = cytoplasm * (kf * SHP2 * IFNRJ2_star_SOCS1 - kb * IFNRJ2_star_SHP2_SOCS1)
   with kf = 0.001 nM inv sec inv, kb = 0.2 sec inv
   GO:0019902
35. STAT1c binding: IFNRJ2_star_SHP2_SOCS1 [cytoplasm] + STAT1c [cytoplasm] => IFNRJ2_star_SHP2_SOCS1_STAT1c [cytoplasm]
   rate = cytoplasm * (kf * STAT1c * IFNRJ2_star_SHP2_SOCS1 - kb * IFNRJ2_star_SHP2_SOCS1_STAT1c)
   with kf = 0.008 nM inv sec inv, kb = 0.8 sec inv
   GO:0005515
36. SHP2 binding: IFNRJ2_star_STAT1c [cytoplasm] + SHP2 [cytoplasm] => IFNRJ2_star_SHP2_STAT1c [cytoplasm]
   rate = cytoplasm * (kf * SHP2 * IFNRJ2_star_STAT1c - kb * IFNRJ2_star_SHP2_STAT1c)
   with kf = 0.001 nM inv sec inv, kb = 0.2 sec inv
   GO:0019902
37. v37: IFNRJ2_star_SHP2_STAT1c [cytoplasm] => STAT1c [cytoplasm] + SHP2 [cytoplasm] + IFNRJ dimer [cytoplasm]
   rate = cytoplasm * kf * IFNRJ2_star_SHP2_STAT1c
   with kf = 0.003 sec inv
   GO:0043624
38. SOCS1 unbinding: IFNRJ2_star_SOCS1_STAT1c [cytoplasm] => IFNRJ2_star_STAT1c [cytoplasm]
   rate = cytoplasm * kf * IFNRJ2_star_SOCS1_STAT1c
   with kf = 0.0005 sec inv
39. SOCS1 unbinding: IFNRJ2_star_SHP2_SOCS1 [cytoplasm] => IFNRJ2_star_SHP2 [cytoplasm]
   rate = cytoplasm * kf * IFNRJ2_star_SHP2_SOCS1
   with kf = 0.0005 sec inv
40. IFNRJ2 dephosphorylation: IFNRJ2_star_SHP2_SOCS1 [cytoplasm] => SHP2 [cytoplasm] + IFNRJ dimer [cytoplasm] + SOCS1 [cytoplasm]
   rate = cytoplasm * kf * IFNRJ2_star_SHP2_SOCS1
   with kf = 0.003 sec inv
   GO:0005001, GO:0043624
41. SOCS1 unbinding: IFNRJ2_star_SOCS1 [cytoplasm] => Activated IFNRJ complex [cytoplasm]
   rate = cytoplasm * kf * IFNRJ2_star_SOCS1
   with kf = 0.0005 sec inv
42. SOCS1 binding: IFNRJ2_star_STAT1c [cytoplasm] + SOCS1 [cytoplasm] => IFNRJ2_star_SOCS1_STAT1c [cytoplasm]
   rate = cytoplasm * (kf * SOCS1 * IFNRJ2_star_STAT1c - kb * IFNRJ2_star_SOCS1_STAT1c)
   with kf = 0.02 nM inv sec inv, kb = 0.1 sec inv
   GO:0005515
43. SOCS1 binding: IFNRJ2_star_SHP2 [cytoplasm] + SOCS1 [cytoplasm] => IFNRJ2_star_SHP2_SOCS1 [cytoplasm]
   rate = cytoplasm * (kf * SOCS1 * IFNRJ2_star_SHP2 - kb * IFNRJ2_star_SHP2_SOCS1)
   with kf = 0.02 nM inv sec inv, kb = 0.1 sec inv
   GO:0005515
44. SOCS1 binding: IFNRJ2_star_SHP2_STAT1c [cytoplasm] + SOCS1 [cytoplasm] => IFNRJ2_star_SHP2_SOCS1_STAT1c [cytoplasm]
   rate = cytoplasm * (kf * SOCS1 * IFNRJ2_star_SHP2_STAT1c - kb * IFNRJ2_star_SHP2_SOCS1_STAT1c)
   with kf = 0.02 nM inv sec inv, kb = 0.1 sec inv
   GO:0005515
45. Interferon-receptor binding: Receptor [cytoplasm] + IFN [cytoplasm] => IFNR [cytoplasm]
   rate = cytoplasm * (kf * IFN * R - kb * IFNR)
   with kf = 0.02 nM inv sec inv, kb = 0.02 sec inv
   GO:0019964, GO:0004906
46. IFNR-JAK binding: JAK [cytoplasm] + IFNR [cytoplasm] => Interferon-Receptor-JAK complex [cytoplasm]
   rate = cytoplasm * (kf * IFNR * JAK - kb * IFNRJ)
   with kf = 0.1 nM inv sec inv, kb = 0.05 sec inv
   GO:0005515, GO:0005133